Ortholog: Phycodnaviridae potassium channel protein kcv
KEGG ortholog K21865
Symbol: kcv

Functional classification
KEGG Orthology (KO) > Brite Hierarchies > Viral protein families > Viral proteins
Viral proteins > dsDNA viruses > Phycodnaviridae

Cross-references
TC: 1.A.1.12

References
Kang M et al. Small potassium ion channel proteins encoded by chlorella viruses. Proc Natl Acad Sci U S A 101:5318-24 (2004) PMID:14762169
